Reaction: Cholesterol-Ester-6,9,12,15-Octa (MNXM1092249) + CoA (MNXM727276) = (6Z,9Z,12Z,15Z)-octadecatetraenoyl-CoA (MNXM1103967) + cholesterol (MNXM726122)
Not balanced or not checked.

The same reaction in each source database:
- BiGG: Coenzyme A + Cholesterol-Ester-6,9,12,15-Octa = Chsterol c + Stearidonyl coenzyme A

Names: Acyl Coenzyme A:Cholesterol O-Acyltransferase

Source identifiers: BiGG HMR_3662
MetaNetX MNXR158750
